Curated chemical-gene interactions, Comparative Toxicogenomics Database
Organism: Mus musculus

The compound results in decreased expression of protein:
- Tlr4 (PMID 16651628)

Interactions in context:
- 2-(2-amino-3-methoxyphenyl)-4H-1-benzopyran-4-one inhibits the reaction [[ST8SIA1 protein affects the abundance of the compound] which results in decreased expression of PAWR protein] (PMID 11574545)
- miglustat inhibits the reaction [[ST8SIA1 protein affects the abundance of the compound] which results in decreased expression of PAWR protein] (PMID 11574545)
- [ST8SIA1 protein affects the abundance of the compound] which results in decreased expression of PAWR protein (PMID 11574545)
- [miglustat results in decreased activity of UGCG protein] which results in decreased abundance of the compound (PMID 10037475)
- [RV 538 results in decreased activity of UGCG protein] which results in decreased abundance of the compound (PMID 10037475)

Effects on cell and tissue processes:
- [ST8SIA1 protein affects the abundance of the compound] inhibits the reaction [N-acetylsphingosine results in increased apoptotic DNA fragmentation], in Neurons, Cell Line (PMID 11574545)
- [ST8SIA1 protein affects the abundance of the compound] inhibits the reaction [N-oleoylserinol results in increased apoptotic DNA fragmentation], in Neurons, Cell Line (PMID 11574545)
- 2-(2-amino-3-methoxyphenyl)-4H-1-benzopyran-4-one inhibits the reaction [[ST8SIA1 protein affects the abundance of the compound] which results in decreased apoptotic process], in Neurons, Cell Line (PMID 11574545)
- miglustat inhibits the reaction [[ST8SIA1 protein affects the abundance of the compound] which results in decreased apoptotic process], in Neurons, Cell Line (PMID 11574545)
- Nifedipine inhibits the reaction [[ST8SIA1 protein affects the abundance of the compound] which results in decreased apoptotic process], in Neurons, Cell Line (PMID 11574545)
- [ST8SIA1 protein affects the abundance of the compound] inhibits the reaction [N-acetylsphingosine results in increased apoptotic process], in Neurons, Cell Line (PMID 11574545)
- [ST8SIA1 protein affects the abundance of the compound] inhibits the reaction [N-oleoylserinol results in increased apoptotic process], in Neurons, Cell Line (PMID 11574545)
- [ST8SIA1 protein affects the abundance of the compound] which results in decreased apoptotic process, in Neurons, Cell Line (PMID 11574545)
- [LRCH4 protein results in increased plasma membrane raft organization] which results in increased abundance of the compound, in RAW 264.7 Cells (PMID 30523158)

Compound: Gangliosides (MeSH D005732)
